SUCLG1, succinate-CoA ligase, alpha subunit (Macaca mulatta)

Lipid-related gene in the LIPID MAPS Proteome Database (LMP014946). Gene ID 693991.

Alternate names: succinate-CoA ligase, alpha subunit;
Map Location: chromosome:13